Pathway: S-adenosyl-L-methionine biosynthesis
Organism: Actinobacillus pleuropneumoniae serotype 7 (strain AP76)

Class: Amino-acid biosynthesis

Sub-pathway: S-adenosyl-L-methionine from L-methionine
Step 1 of 1: S-adenosylmethionine synthase, gene metK (APP7_1138), UniProt B3H1W3, EC 2.5.1.6
  L-methionine + ATP + H2O = S-adenosyl-L-methionine + phosphate + diphosphate [RHEA:21080]
  Cofactors: Mg(2+), K(+)
  Location: Cytoplasm
  Evidence for the pathway: by sequence model
